Drug: Xylometazoline (INN)
KEGG drug D08684
Also called: Balminil (TN)

Properties:
* Formula: C16H24N2
* Exact mass: 244.1939
* Mol weight: 244.37

Efficacy:
* Vasoconstrictor, alpha-Adrenergic receptor agonist

Targets:
* ADRA1
* ADRA2

Pathways of the targets:
* Neuroactive ligand-receptor interaction (hsa04080)
* Vascular smooth muscle contraction (hsa04270)

Classification:
* Anatomical Therapeutic Chemical (ATC) classification > R RESPIRATORY SYSTEM > R01 NASAL PREPARATIONS > R01A DECONGESTANTS AND OTHER NASAL PREPARATIONS FOR TOPICAL USE > R01AA Sympathomimetics, plain > R01AA07 Xylometazoline
* Anatomical Therapeutic Chemical (ATC) classification > R RESPIRATORY SYSTEM > R01 NASAL PREPARATIONS > R01A DECONGESTANTS AND OTHER NASAL PREPARATIONS FOR TOPICAL USE > R01AB Sympathomimetics, combinations excl. corticosteroids > R01AB06 Xylometazoline
* Anatomical Therapeutic Chemical (ATC) classification > S SENSORY ORGANS > S01 OPHTHALMOLOGICALS > S01G DECONGESTANTS AND ANTIALLERGICS > S01GA Sympathomimetics used as decongestants > S01GA03 Xylometazoline
* Target-based classification of drugs > G Protein-coupled receptors > Rhodopsin family > Adrenaline > ADRA1
* Target-based classification of drugs > G Protein-coupled receptors > Rhodopsin family > Adrenaline > ADRA2

Comment:
* Imidazoline derivative
* Same as: C07913
* ATC code: R01AA07 R01AB06 S01GA03
* Chemical structure group: DG01031

Cross-references:
* CAS: 526-36-3
* PubChem: 96025367
* LigandBox: D08684
* NIKKAJI: J6.660E
